IGF and Myogenesis (part 1 of 2)
Organism: Homo sapiens
SIGNOR pathway: SIGNOR-Myogenesis

Skeletal myogenesis is the process of formation of the muscles that enable movement and breathing. Being an extraordinarily complex process, myogenesis is regulated at multiple levels, and transcriptional regulation naturally plays a big part during muscle formation.

Causal relations, from stimulus to outcome:
- IGF1 (Insulin-like growth factor 1) up-regulates IGF1R by binding.
  Evidence (PMID 19029956; Homo sapiens): At the cellular level, the ligands IGF1, IGF2 and insulin bind to various members of the insulin receptor (IR) - IGF1 receptor (IGF1R) family.
- IGF1 up-regulates PPP3CA (indirect).
  Evidence (PMID 10448861; Mus musculus, C2C12 cell, satellite cell, muscle, skeletal muscle, myotube): Treatment with igf-1 or insulin and dexamethasone mobilizes intracellular calcium, activates the ca2+/calmodulin-dependent phosphatase calcineurin, and induces the nuclear translocation of the transcription factor nf-atc1.
- IGF1 up-regulates PPP3CB (indirect).
  Evidence (PMID 10448861; Mus musculus): Treatment with igf-1 or insulin and dexamethasone mobilizes intracellular calcium, activates the ca2+/calmodulin-dependent phosphatase calcineurin, and induces the nuclear translocation of the transcription factor nf-atc1.
- IGF1 up-regulates the activity of IGF1R by binding.
  Evidence (PMID 21798082; Homo sapiens): Binding of IGF1 to its receptor leads to activation of its intrinsic tyrosine kinase and autophosphorylation, thus generating docking sites for insulin receptor substrate (IRS), which is also phosphorylated by the IGF1 receptor.
- IGF1 up-regulates PPP3CC (indirect).
  Evidence (PMID 10448861; Mus musculus, C2C12 cell, satellite cell, muscle, skeletal muscle, myotube): Treatment with igf-1 or insulin and dexamethasone mobilizes intracellular calcium, activates the ca2+/calmodulin-dependent phosphatase calcineurin, and induces the nuclear translocation of the transcription factor nf-atc1.
- CAMKK1 (Calcium/calmodulin-dependent protein kinase kinase 1) up-regulates CAMK4 by phosphorylation at Thr200 (EHQVLMKtVCGTPGY).
  Evidence (PMID 10770941; Homo sapiens): Ca(2+)/calmodulin-dependent protein kinase kinase (CaM-KK) is a novel member of the CaM kinase family, which specifically phosphorylates and activates CaM kinase I and IV
  Evidence (PMID 15769749; Homo sapiens): Phosphorylation of ca(2+)/cam-bound camkiv on its activation loop threonine (residue thr(200) in human camkiv) by ca(2+)/calmodulin-dependent kinase kinase leads to increased camkiv kinase activity.
  Evidence (PMID 15143065; Homo sapiens): In response to an increase in intracellular Ca2+, CaMKIV binds Ca2+/CaM and becomes phosphorylated on T200 by CaMKK.
- CAMKK1 up-regulates the activity of AKT1 by phosphorylation at Thr308 (KDGATMKtFCGTPEY).
  Evidence (PMID 10833263): Protein kinase B (PKB) was recently reported to be activated on the phosphorylation of Thr(308) by Ca(2+)/calmodulin-dependent protein kinase kinase alpha (CaM-kinase kinase alpha), suggesting that PKB was regulated through not only the phosphoinositide 3-kinase pathway but also the Ca(2+)/calmodulin protein kinase pathway.
- CyclinE/CDK2 (complex: CCNE2, CDK2) down-regulates MYOD1 by phosphorylation at Ser200 (YSGDSDAsSPRSNCS).
  Evidence (PMID 21902831; Homo sapiens): Cyclin e/cdk2 can phosphorylate myod at serine 200, which causes ubiquitination and degradation of this transcription factor during g1, preventing its accumulation and a commitment to differentiation.
- CyclinE/CDK2 (complex) down-regulates the activity of RB1 by phosphorylation at Ser608 (TAADMYLsPVRSPKK).
  Evidence (PMID 10207050; C-33A cell): In the present assay, ΔP3,4HA repressed E2F-mediated transcription similarly to wild-type pRB, suggesting that phosphorylation at other sites on ΔP3,4HA can disrupt its interaction with E2F and that these two sites are not sufficient to regulate E2F binding on DNA. This result is consistent with another report which showed that mutation of the human sites 8 and 9 (human Ser608 and Ser612) repressed E2F-mediated transcription to the same level as wild-type pRB (2).   Surprisingly, no one CDK site regulated the interaction of pRB with E2F when E2F was bound to DNA. Instead, disruption of transcriptional repression resulted from accumulation of phosphate groups on the RB molecule.
- RB1 (Retinoblastoma-associated protein) up-regulates MYOD1 by binding.
  Evidence (PMID 21902831; Homo sapiens): Cycline/cdk2 blocks myod-induced gene expression through the phosphorylation of rb, preventing rb from binding and transactivating myod, and triggering s phase entry instead of differentiation.
- IGF1R (Insulin-like growth factor 1 receptor) up-regulates IGF1R by phosphorylation at Tyr973 (RLGNGVLyASVNPEY), Tyr1165 (RDIYETDyYRKGGKG).
  Evidence (PMID 7493944; in vitro): The insulin-like growth factor type I (IGF-I) receptor can become tyrosine phosphorylated and enzymatically activated either in response to ligand or because of the activity of the Src tyrosine kinase. We mapped the sites of IGF-I receptor autophosphorylation to peptides representing three different receptor domains: tyrosines 943 and 950 in the juxtamembrane region; tyrosines 1131, 1135, and 1136 within the kinase domain; and tyrosine 1316 in the carboxyl-terminal domain.
  Evidence (PMID 7493944; Homo sapiens): Insulin and insulin-like growth factor (IGF-I) receptors are heterotetrameric proteins consisting of two alpha-and two beta-subunits and members of the transmembrane tyrosine kinase receptors. Specific ligand binding to the receptor triggers a cascade of intracellular events, which begins with autophosphorylation of several tyrosine residues of the beta-subunit of the receptor.
- IGF1R up-regulates the activity of AKT1 (indirect).
  Evidence (PMID 11715022; Mus musculus): We show that IGF-1 unexpectedly acts via Akt to antagonize calcineurin signalling during myotube hypertrophy.
- IGF1R up-regulates the activity of IGF1R by phosphorylation at Tyr1161 (FGMTRDIyETDYYRK), Tyr1166 (DIYETDYyRKGGKGL), Tyr980 (YASVNPEyFSAADVY), Tyr1346 (SFDERQPyAHMNGGR).
  Evidence (PMID 8940173; in vitro): The insulin-like growth factor type I (IGF-I) receptor can become tyrosine phosphorylated and enzymatically activated either in response to ligand or because of the activity of the Src tyrosine kinaseWe mapped the sites of IGF-I receptor autophosphorylation to peptides representing three different receptor domains: tyrosines 943 and 950 in the juxtamembrane region; tyrosines 1131, 1135, and 1136 within the kinase domain; and tyrosine 1316 in the carboxyl-terminal domain.
  Evidence (PMID 7493944; Homo sapiens): Insulin and insulin-like growth factor (igf-i) receptors are heterotetrameric proteins consisting of two alpha-and two beta-subunits and members of the transmembrane tyrosine kinase receptors. Specific ligand binding to the receptor triggers a cascade of intracellular events, which begins with autophosphorylation of several tyrosine residues of the beta-subunit of the receptor.
  Evidence (PMID 7493944; in vitro): The insulin-like growth factor type I (IGF-I) receptor can become tyrosine phosphorylated and enzymatically activated either in response to ligand or because of the activity of the Src tyrosine kinase. We mapped the sites of IGF-I receptor autophosphorylation to peptides representing three different receptor domains: tyrosines 943 and 950 in the juxtamembrane region; tyrosines 1131, 1135, and 1136 within the kinase domain; and tyrosine 1316 in the carboxyl-terminal domain.
- IGF1R up-regulates IRS1 by phosphorylation at Tyr941 (EETGTEEyMKMDLGP), Tyr896 (EPKSPGEyVNIEFGS), Tyr465 (GEEELSNyICMGGKG), Tyr632 (GRKGSGDyMPMSPKS), Tyr1179 (GLENGLNyIDLDLVK), Tyr989 (VPSSRGDyMTMQMSC), Tyr1229 (SSEDLSAyASISFQK), Tyr612 (TLHTDDGyMPMSPGV).
  Evidence (PMID 17827393; Homo sapiens): Furthermore, IGF-1 stimulates tyrosine phosphorylation of insulin receptor substrate-1 (IRS-1) and IRS-2 and their association with the p85 subunit of phosphoinositide-3 kinase (PI3K).
  Evidence (PMID 15829723; Homo sapiens, skeletal muscle): IGF-I binding to its receptor activates the kinase activity of the receptor, which then recruits the insulin response substrate-1, causing activation of phosphatidyl-inositol-3 kinase (PI3K) to phosphorylate Akt.
  Evidence (PMID 21798082; Homo sapiens): Binding of IGF1 to its receptor leads to activation of its intrinsic tyrosine kinase and autophosphorylation, thus generating docking sites for insulin receptor substrate (IRS), which is also phosphorylated by the IGF1 receptor.
- IGF1R up-regulates PDPK1 by phosphorylation at Tyr373 (SEDDEDCyGNYDNLL), Tyr376 (DEDCYGNyDNLLSQF).
  Evidence (PMID 20643654; Homo sapiens): Previous studies indicate that optimal activation of PDK1 requires phosphorylation of Tyr373/376 (11, 12, 14, 17), and growth factor receptor activation leads to PDK1 recruitment to the plasma membrane, followed by sequential phosphorylation of Tyr9 and then Tyr373/376
  Evidence (PMID 20643654; Homo sapiens): Previous studies indicate that optimal activation of PDK1 requires phosphorylation of Tyr373/376, and growth factor receptor activation leads to PDK1 recruitment to the plasma membrane, followed by sequential phosphorylation of Tyr9 and then Tyr373/376
  Evidence (PMID 20044479; in vitro): IGF-1R Directly Interacts with and Phosphorylates PDK1 in Vitro
  Evidence (PMID 20044479; Homo sapiens): We have described that upon ligand binding, igf-1r directly interacts with and phosphorylates pdk1 at tyr373/376
- IGF1R up-regulates PIK3R1 by binding.
  Evidence (PMID 18595745; Homo sapiens): Igf-1 activated both the pi3k and the extracellular signal-regulated kinase [?] (erk [?]) Pathways as evidenced by phosphorylation of either akt or erk1 [?]/2 (respectively)
- MYOD1 (Myoblast determination protein 1) increases the expression of RB1 by transcriptional regulation.
  Evidence (PMID 10373569; Mus musculus): Here we report that, at the onset of differentiation, activation by MyoD of the Rb, p21, and cyclin D3 genes occurs in the absence of new protein synthesis and with the requirement of the p300 transcriptional coactivator.
- MYOD1 increases the expression of MYOG by transcriptional regulation.
  Evidence (PMID 12694204; skeletal muscle): We conclude that MyoD is the major MRF that binds to the E-box from the myogenin promoter during differentiation.
  Evidence (PMID 18676376; Homo sapiens): provide a novel transcriptional paradigm for the first steps of myogenesis, where a calcineurin/NFATc3 pathway regulates myogenin induction in cooperation with MyoD during myogenesis.
  Evidence (PMID 15870273; Homo sapiens, muscle): We observed that the homeodomain factor pbx1, which cooperates with myod to stimulate myogenin expression, is constitutively bound to the myogenin promoter in a swi/snf-independent manner, suggesting a two-step mechanism in which myod initially interacts indirectly with the myogenin promoter and attracts chromatin-remodeling enzymes, which then facilitate direct binding by myod and other regulatory proteins.
  Evidence (PMID 15870273; skeletal muscle): We suggest that the interaction between MyoD and Pbx is necessary to initially target MyoD to the myogenin promoter
- MYOD1 up-regulates Skeletal_muscle_differentiation (phenotype) (indirect).
  Evidence (PMID 8288123; Homo sapiens): The myogenic regulators myod, myogenin, myf5, and mrf4 share -80% amino acid identity within a basic helix-loop-helix (bHLH) motif that mediates dimerization and dna binding. [...] myogenic bHLH proteins form heterodimers with ubiquitous bHLH proteins, known as e proteins, and activate the transcription of muscle-specific genes by binding to the e-box consensus sequence (canntg) in muscle gene promoters and enhancers.
- PPP3CB (Serine/threonine-protein phosphatase 2B catalytic subunit beta isoform) up-regulates the activity of NFATC2 by dephosphorylation at Ser180 (GSSASFIsDTFSPYT), Ser221 (PRTSPIMsPRTSLAE), Ser280 (RSPSPQPsSHVAPQD), Ser326 (PPKMWKTsPDPSPVS), Ser171 (PLCLSPAsSGSSASF), Ser168 (YREPLCLsPASSGSS), Ser177 (ASSGSSAsFISDTFS), Ser213 (QNIPAHYsPRTSPIM), Ser175 (SPASSGSsASFISDT), Ser172 (LCLSPASsGSSASFI), Ser276 (PQRSRSPsPQPSSHV), Ser274 (ASPQRSRsPSPQPSS), Ser268 (VALPPGAsPQRSRSP), Ser174 (LSPASSGsSASFISD), Ser217 (AHYSPRTsPIMSPRT).
  Evidence (PMID 11030334; Homo sapiens, HeLa cell): NFAT1 is phosphorylated on fourteen conserved phosphoserine residues in its regulatory domain, thirteen of which are dephosphorylated upon stimulation. Dephosphorylation of all thirteen residues is required to mask a nuclear export signal (NES), cause full exposure of a nuclear localization signal (NLS), and promote transcriptional activity
- PPP3CB up-regulates NFATC2 by relocalization.
  Evidence (PMID 11062529; Homo sapiens, skeletal muscle): The ca2+ dependent phosphatase calcineurin induces cardiac and skeletal muscle hypertrophy by a process that involves nf-at nuclear translocation, and activation of mef2c.
- PPP3CB up-regulates NFATC2 by dephosphorylation.
  Evidence (PMID 18676376; Homo sapiens): Calcineurin dephosphorylates members of the nuclear factor of activated T cells (NFAT)2 transcription factor family, allowing NFAT to translocate to the nucleus where it cooperates with other transcription factors to induce transcription of target genes.
- PPP3CB up-regulates MEF2C (indirect).
  Evidence (PMID 11062529; Homo sapiens, skeletal muscle): The ca2+ dependent phosphatase calcineurin induces cardiac and skeletal muscle hypertrophy by a process that involves nf-at nuclear translocation, and activation of mef2c.
- AKT1 (RAC-alpha serine/threonine-protein kinase) up-regulates the activity of AKT1 by phosphorylation at Ser246 (LSRERVFsEDRARFY), Thr72 (TERPRPNtFIIRCLQ).
  Evidence (PMID 16549426; in vitro): Autophosphorylation of Akt on Thr-72 and Ser-246 appeared to require prior phosphorylation of Akt on Thr-308 and Ser-473. Compared with wild-type Akt, Akt/T72A/S246A mutant exhibited markedly reduced basal Akt kinase activity and response to cellular stimulation by insulin-like growth factor-1, and also conferred less cellular resistance to doxorubicin-induced apoptosis.
- AKT1 destabilizes FOXO3 by phosphorylation at Ser253 (APRRRAVsMDNSNKY), Ser315 (DFRSRTNsNASTVSG), Thr32 (QSRPRSCtWPLQRPE).
  Evidence (PMID 19951971): AKT phosphorylates FOXO3a at three conserved sites (Thr32, Ser253 and Ser315), therefore creating binding sites for the 14-3-3 chaperone proteins and leading to the active export of FOXO3a to the cytoplasm where it is targeted for proteasomal degradation.
- AKT1 down-regulates the activity of GSK3B by phosphorylation at Ser9 (SGRPRTTsFAESCKP).
  Evidence (PMID 23552696; Homo sapiens): Active AKT, a common mediator of cell survival signals induced by radiation through multiple intracellular signaling pathways,11, 12 suppresses apoptosis. AKT positively regulates cyclin D1 expression through inactivation of glycogen synthase kinase 3beta (GSK3B). The AKT-mediated phosphorylation of glycogen synthase kinase 3b on serine9 decreases its kinase activity for Thr286 of cyclin D1, which inhibits the nuclear export and the cytoplasmic proteasomal degradation of cyclin D1
  Evidence (PMID 9373175; Homo sapiens, HEK-293 cell): Evidence that the inhibition of glycogen synthase kinase-3beta by IGF-1 is mediated by PDK1/PKB-induced phosphorylation of Ser-9
- AKT1 down-regulates FOXO1 by relocalization.
  Evidence (PMID 18423396; Mus musculus, MEF cell): Akt1/PKBalpha was found to be the major regulator of phosphorylation and nuclear export of FoxO1, whose presence in the nucleus strongly attenuates adipocyte differentiation.
- AKT1 up-regulates MEF2D (indirect).
  Evidence (PMID 10896679; Homo sapiens, myoblast, muscle, skeletal muscle): Two candidates that may function as mediators of pi3-k in the phosphorylation of mef2 proteins are pkb and big map kinase 1.
- AKT1 up-regulates the activity of MEF2C (indirect).
  Evidence (PMID 10896679; Homo sapiens, myoblast, muscle, skeletal muscle): Two candidates that may function as mediators of pi3-k in the phosphorylation of mef2 proteins are pkb and big map kinase 1.
- AKT1 down-regulates the activity of FOXO1 by phosphorylation at Ser256 (SPRRRAAsMDNNSKF), Thr24 (LPRPRSCtWPLPRPE).
  Evidence (PMID 18423396; Mus musculus, MEF cell): Akt1/PKBalpha was found to be the major regulator of phosphorylation and nuclear export ofFoxO1, whose presence in the nucleus strongly attenuates adipocyte differentiation.
  Evidence (PMID 10377430; in vitro, CV-1 cell): Here we show that the activation of phosphatidylinositol 3 (PI3) kinase by extracellular growth factors induces phosphorylation, nuclear export, and transcriptional inactivation of FKHR1, a member of the FKHR subclass of the forkhead family of transcription factors. Protein kinase B (PKB)/Akt, a key mediator of PI3 kinase signal transduction, phosphorylated recombinant FKHR1 in vitro at threonine-24 and serine-253. Mutants FKHR1(T24A), FKHR1(S253A), and FKHR1(T24A/S253A) were resistant to both PKB/Akt-mediated phosphorylation and PI3 kinase-stimulated nuclear export.
- AKT1 up-regulates EP300 by phosphorylation at Ser1834 (MLRRRMAsMQRTGVV); target in P300/PCAF.
  Evidence (PMID 17964260; Homo sapiens, muscle): Akt1 and 2 promote the association of myod with p300 and pcaf acetyltransferases, via direct phosphorylation of p300.
  Evidence (PMID 16926151; Homo sapiens): We find that suberoylanilide hydroxamic acid stimulates akt activity, which is required to phosphorylate p300 at ser(1834). Akt-mediated phosphorylation of p300 dramatically increases its acetyltransferase activity
- AKT1 destabilizes FOXO1 by phosphorylation.
  Evidence (PMID 21440011; Homo sapiens): Phosphorylation of FoxOs by Akt inhibits transcriptional functions of FoxOs and contributes to cell survival, growth and proliferation.The PI3K/Akt signaling regulates cell proliferation and survival in part by phosphorylating FoxOs to promote their interaction with 14-3-3 protein that results in nuclear exclusion and eventual ubiquitin proteasome pathway (UPP)-dependent degradation of FoxOs
- AKT1 down-regulates the activity of FOXO3 by phosphorylation at Ser253 (APRRRAVsMDNSNKY), Ser315 (DFRSRTNsNASTVSG), Thr32 (QSRPRSCtWPLQRPE).
  Evidence (PMID 19188143; Homo sapiens): Akt-dependent phosphorylation of foxo3a (thr32, ser253, and ser315 for human foxo3) enhances foxo3a/14?3?3 Interaction and promotes foxo3a nuclear export to the cytoplasm, resulting in the repression of foxo3a transcriptional function
  Evidence (PMID 19188143; Homo sapiens): Akt-dependent phosphorylation of foxo3a (thr32, ser253, and ser315 for human foxo3) enhances foxo3a/14-3-3 Interaction and promotes foxo3a nuclear export to the cytoplasm, resulting in the repression of foxo3a transcriptional function
  Evidence (PMID 21798082; Homo sapiens): Akt inactivates protein degradation by phosphorylating and thus repressing the transcription factors of the foxo family, and stimulates protein synthesis via the mammalian target of rapamycin (mtor) and glycogen synthase kinase 3b (gsk3b).
- AKT1 down-regulates the activity of GSK3B.
  Evidence (PMID 15829723; Homo sapiens, skeletal muscle): GSK-3beta activity can be inhibited by Akt phosphorylation (12), which may provide a mechanism for Akt to promote muscle growth through inhibition of the negative regulator GSK-3beta.
- AKT1 down-regulates FOXO1 by phosphorylation at Ser319 (TFRPRTSsNASTISG).
  Evidence (PMID 11237865; Homo sapiens): The transcription factor, forkhead in rhabdomyosarcoma (FKHR), is phosphorylated at three amino acid residues (Thr-24, Ser-256 and Ser-319) by protein kinase b (PKB)alpha. FKHR (forkhead in rhabdomyosarcoma), AFX (all1 fused gene from chromosome x) and FKHRL1 (FKHR-like 1) are phosphorylated directly by PKB in cells, preventing them from stimulating gene transcription and leading to their exit from the nucleus.
  Evidence (PMID 21798082; Homo sapiens): Akt inactivates protein degradation by phosphorylating and thus repressing the transcription factors of the FoxO family, and stimulates protein synthesis via the mammalian target of rapamycin (mTOR) and glycogen synthase kinase 3b (GSK3B).
- PPP3CC (Serine/threonine-protein phosphatase 2B catalytic subunit gamma isoform) up-regulates NFATC2 by relocalization.
  Evidence (PMID 11062529; Homo sapiens, skeletal muscle): The ca2+ dependent phosphatase calcineurin induces cardiac and skeletal muscle hypertrophy by a process that involves nf-at nuclear translocation, and activation of mef2c.
- PPP3CC up-regulates the activity of NFATC2 by dephosphorylation at Ser180 (GSSASFIsDTFSPYT), Ser175 (SPASSGSsASFISDT), Ser217 (AHYSPRTsPIMSPRT), Ser213 (QNIPAHYsPRTSPIM), Ser168 (YREPLCLsPASSGSS), Ser326 (PPKMWKTsPDPSPVS), Ser276 (PQRSRSPsPQPSSHV), Ser177 (ASSGSSAsFISDTFS), Ser172 (LCLSPASsGSSASFI), Ser221 (PRTSPIMsPRTSLAE), Ser280 (RSPSPQPsSHVAPQD), Ser174 (LSPASSGsSASFISD), Ser268 (VALPPGAsPQRSRSP), Ser274 (ASPQRSRsPSPQPSS), Ser171 (PLCLSPAsSGSSASF).
  Evidence (PMID 11030334; Homo sapiens, HeLa cell): NFAT1 is phosphorylated on fourteen conserved phosphoserine residues in its regulatory domain, thirteen of which are dephosphorylated upon stimulation. Dephosphorylation of all thirteen residues is required to mask a nuclear export signal (NES), cause full exposure of a nuclear localization signal (NLS), and promote transcriptional activity
- PPP3CC up-regulates NFATC2 by dephosphorylation.
  Evidence (PMID 18676376; Homo sapiens): Calcineurin dephosphorylates members of the nuclear factor of activated T cells (NFAT)2 transcription factor family, allowing NFAT to translocate to the nucleus where it cooperates with other transcription factors to induce transcription of target genes.
- PPP3CC up-regulates MEF2C (indirect).
  Evidence (PMID 11062529; Homo sapiens, skeletal muscle): The ca2+ dependent phosphatase calcineurin induces cardiac and skeletal muscle hypertrophy by a process that involves nf-at nuclear translocation, and activation of mef2c.
- PPP3CA (Protein phosphatase 3 catalytic subunit alpha) up-regulates the activity of NFATC2 by dephosphorylation at Ser180 (GSSASFIsDTFSPYT), Ser274 (ASPQRSRsPSPQPSS), Ser326 (PPKMWKTsPDPSPVS), Ser280 (RSPSPQPsSHVAPQD), Ser171 (PLCLSPAsSGSSASF), Ser175 (SPASSGSsASFISDT), Ser172 (LCLSPASsGSSASFI), Ser268 (VALPPGAsPQRSRSP), Ser168 (YREPLCLsPASSGSS), Ser276 (PQRSRSPsPQPSSHV), Ser213 (QNIPAHYsPRTSPIM), Ser217 (AHYSPRTsPIMSPRT), Ser221 (PRTSPIMsPRTSLAE), Ser174 (LSPASSGsSASFISD), Ser177 (ASSGSSAsFISDTFS).
  Evidence (PMID 11030334; Homo sapiens, HeLa cell): NFAT1 is phosphorylated on fourteen conserved phosphoserine residues in its regulatory domain, thirteen of which are dephosphorylated upon stimulation. Dephosphorylation of all thirteen residues is required to mask a nuclear export signal (NES), cause full exposure of a nuclear localization signal (NLS), and promote transcriptional activity
- PPP3CA up-regulates MEF2C (indirect).
  Evidence (PMID 11062529; Homo sapiens, skeletal muscle): The ca2+ dependent phosphatase calcineurin induces cardiac and skeletal muscle hypertrophy by a process that involves nf-at nuclear translocation, and activation of mef2c.
- PPP3CA up-regulates NFATC2 by dephosphorylation.
  Evidence (PMID 18676376; Homo sapiens): Calcineurin dephosphorylates members of the nuclear factor of activated T cells (NFAT)2 transcription factor family, allowing NFAT to translocate to the nucleus where it cooperates with other transcription factors to induce transcription of target genes.
  Evidence (PMID 21880741; Homo sapiens): Calcineurin directly dephosphorylates nfat resulting in the nuclear import of nfat.
- PPP3CA up-regulates NFATC2 by relocalization.
  Evidence (PMID 11062529; Homo sapiens): The ca2+ dependent phosphatase calcineurin induces cardiac and skeletal muscle hypertrophy by a process that involves nf-at nuclear translocation, and activation of mef2c.
- CAMK4 (Calcium/calmodulin-dependent protein kinase type IV) down-regulates the activity of GSK3B by phosphorylation at Ser9 (SGRPRTTsFAESCKP).
  Evidence (PMID 32531122; Homo sapiens): CAMK4 phosphorylates GSK3β at serine 9, which leads to its inactivation. xref Accordingly, we examined the levels of phosphorylated GSK3β at serine 9 (pGSK3β-ser9) in podocytes exposed to IgG from TG patients and calculated the ratio of pGSK3β-ser9 to total GSK3β.
- CAMK4 down-regulates HDAC4 by phosphorylation.
  Evidence (PMID 11062529; Homo sapiens): Mckinsey et al. report that calcium/calmodulin-dependent kinase (camk), stimulates myogenesis and prevents formation of mef2/hdac complexes by inducing phosphorylation and nuclear export of hdacs 4 and 5.
- CAMK4 down-regulates the activity of HDAC4 by phosphorylation at Ser467 (RPLGRTQsAPLPQNA), Ser632 (RPLSRAQsSPASATF).
  Evidence (PMID 11470791; U2-OS cell): CaMKIV phosphorylates HDAC4 in vitro and promotes its nuclear-cytoplasmic shuttling in vivo.   Thus, CaMKIV can phosphorylate HDAC4 at Ser-467 and/or Ser-632 in vitro.   Collectively, our results suggest that CaMKIV reverses the transcriptional repression activity of HDAC4 by stimulating the mobilization of HDAC4 out of the nucleus.
- CAMK4 down-regulates HDAC5 by phosphorylation at Ser498 (RPLSRTQsSPLPQSP), Ser259 (FPLRKTAsEPNLKVR).
  Evidence (PMID 11114197; Homo sapiens, muscle): Camk phosphorylates serines -259 and -498 in hdac5, which subsequently serve as docking sites for 14-3-3. Our studies suggest that 14-3-3 binding to hdac5 is required for camk-dependent disruption of mef2hdac complexes and nuclear export of hdac5, and implicate 14-3-3 as a signal-dependent regulator of muscle cell differentiation.Recently, camkiv, a calcium-calmodulindependent protein kinase, was also shown to activate mef2s by dissociating class ii histone deacetylases (e.g., Hdac5) from mef2s, thus relieving the transcriptional repressive effect of hdacs.
  Evidence (PMID 12058061; Homo sapiens, muscle, skeletal muscle): Recently, camkiv, a calcium-calmodulindependent protein kinase, was also shown to activate mef2s by dissociating class ii histone deacetylases (e.g., Hdac5) from mef2s, thus relieving the transcriptional repressive effect of hdacs.
- PDPK1 (3-phosphoinositide-dependent protein kinase 1) up-regulates AKT1 by phosphorylation at Ser473 (RPHFPQFsYSASGTA), Thr308 (KDGATMKtFCGTPEY).
  Evidence (PMID 10226025; Homo sapiens, brain): We have partially purified a kinase from brain extract that phosphorylates Ser473 of PKBalpha in a PtdIns(3,4,5)P3-dependent manner and that is immunoprecipitated with PDK1 antibodies.
  Evidence (PMID 21798082; Homo sapiens): Pip3 acts in turn as a docking site for two kinases, phosphoinositidedependent kinase 1 (pdk1) and akt, and the subsequent phosphorylation of akt at serine 308 by pdk1, leading to akt activation.
  Evidence (PMID 12167717; Homo sapiens): Together, these results suggest a mechanism in which 3' phosphoinositide lipid-dependent translocation of pkb to the plasma membrane promotes serine 473 phosphorylation, which is, in turn, necessary for pdk1-mediated phosphorylation of threonine 308 and, consequentially, full pkb activation.
  Evidence (PMID 10226025; Homo sapiens, brain): Protein kinase b (pkb) is activated by phosphorylation of thr308 and of ser473. Thr308 is phosphorylated by the 3-phosphoinositide-dependent protein kinase-1 (pdk1) but the identity of the kinase that phosphorylates ser473 (provisionally termed pdk2) is unknown.
  Evidence (PMID 12808134; Homo sapiens): Akt1 and akt2 are phosphorylated and activated by the protein kinase pdk1 at thr-308 or thr-309, respectively, in the activation t-loop, and further activation occurs through phosphorylation at ser-473 or ser-474, respectively. In this paper, we demonstrate that this is indeed the case, and report the purification and initial characterization of a 3 phosphoinositide-dependent protein kinase, pdk1, which activates pkb by phosphorylating it at thr308. Akt is directly phosphorylated and activated by pdk1. Akt/pkb activation requires the phosphorylation of thr308 in the activation loop by the phosphoinositide-dependent kinase 1 (pdk1).
- PDPK1 up-regulates the activity of AKT1 by phosphorylation at Thr308 (KDGATMKtFCGTPEY).
  Evidence (PMID 19951971): PIP3 recruits PDK1 and AKT to the plasma membrane, where PDK1 phosphorylates AKT on Thr308 in the activation loop of the kinase domain.
  Evidence (PMID 15718470; Homo sapiens, HeLa cell): Akt/PKB activation requires the phosphorylation of Thr308 in the activation loop by the phosphoinositide-dependent kinase 1 (PDK1) and Ser473 within the carboxyl-terminal hydrophobic motif by an unknown kinase.
- PDPK1 destabilizes PDPK1 by phosphorylation at Ser241 (SKQARANsFVGTAQY).
  Evidence (PMID 12177059; in vitro): PDK1 kinase activity is negatively regulated by binding to 14-3-3 through the PDK1 autophosphorylation site Ser-241. PDK1 binds to 14-3-3 in vivo and in vitro through the residues surrounding the autophosphorylation site Ser-241 and that the association is achieved only when Ser-241 has been phosphorylated

Genes: AKT1, CAMK4, CAMKK1, CCND1, CCNE2, CDK2, CDK4, EP300, FBXO32, FOXO1, FOXO3, GSK3B, HDAC4, HDAC5, IGF1, IGF1R, IRS1, MEF2A, MEF2C, MEF2D, MYF6, MYH1, MYH2, MYOD1, MYOG, NFATC2, P62158, PDPK1, PIK3CA, PIK3R1, PPP3CA, PPP3CB, PPP3CC, RB1, TRIM63